Pathway: L-phenylalanine degradation
Organism: Pseudomonas putida (strain ATCC 47054 / DSM 6125 / CFBP 8728 / NCIMB 11950 / KT2440)

Class: Amino-acid degradation

Sub-pathway: acetoacetate and fumarate from L-phenylalanine
Step 4 of 6: Homogentisate 1,2-dioxygenase, gene hmgA (PP_4621), UniProt Q88E47, EC 1.13.11.5
  homogentisate + O2 = 4-maleylacetoacetate + H(+) [RHEA:15449] PMID:23858455
  Cofactors: Fe cation
  Evidence for the pathway: by sequence model
